One lipid class (a kind of alpha-N-glycoloylneuraminosyl-(2->3)-beta-D-galactosyl-(1->4)-N-acetyl-beta-D-glucosaminyl-(1->3)-beta-D-galactosyl-(1->3)-N-acetyl-beta-D-galactosaminyl-(1->4)-[alpha-N-glycoloylneuraminosyl-(2->3)]-beta-D-galactosyl-(1->4)-beta-D-glucosyl-(11')-ceramide(2-)), from SwissLipids.
SMILES: C([C@@H]([C@@H]([C@@H](CCCCCCCCCCCCCC)O)O)NC(*)=O)O[C@H]1[C@@H]([C@H]([C@@H]([C@H](O1)CO)O[C@H]2[C@@H]([C@H]([C@H]([C@H](O2)CO)O[C@H]3[C@@H]([C@H]([C@H]([C@H](O3)CO)O)O[C@H]4[C@@H]([C@H]([C@H]([C@H](O4)CO)O)O[C@H]5[C@@H]([C@H]([C@@H]([C@H](O5)CO)O[C@H]6[C@@H]([C@H]([C@H]([C@H](O6)CO)O)O[C@@]7(C[C@@H]([C@H]([C@@](O7)([C@@H]([C@@H](CO)O)O)[H])NC(CO)=O)O)C([O-])=O)O)O)NC(C)=O)O)NC(C)=O)O[C@@]8(C[C@@H]([C@H]([C@@](O8)([C@@H]([C@@H](CO)O)O)[H])NC(CO)=O)O)C([O-])=O)O)O)O

Name of this entry: Ganglioside NeuGc-LacNAc-GM1(NeuGc)(t18:0).